Herc1 (MGI:MGI:2384589)
Organism: Mus musculus
Type: Gene Ontology causal activity model

Annotated activities:
- Herc1 acts causally upstream of or within negative regulation of autophagy [PMID 20041218]
- Herc1 acts causally upstream of or within neuromuscular process controlling balance [PMID 20041218]
- Herc1 acts causally upstream of or within cerebellar Purkinje cell differentiation (occurs in cerebellum; results in acquisition of features of Purkinje cell) [PMID 20041218]
- Herc1 acts causally upstream of or within corpus callosum development [PMID 29078390]
- Herc1 acts causally upstream of or within neuron projection development (occurs in Purkinje cell; occurs in cerebellum) [PMID 7891151]
- Herc1 has no recorded molecular function [GO_REF:0000015]
Other statements:
- Herc1 has no recorded location [GO_REF:0000015]